A human disease entry

[Genes]
- (ATS1) COL4A5 (collagen type IV alpha 5 chain)
- (ATS2) COL4A4 (collagen type IV alpha 4 chain)
- (ATS3A_3B) COL4A3 (collagen type IV alpha 3 chain)

[Pathways]
- Cytoskeleton in muscle cells (hsa04820)
- Integrin signaling (hsa04518)
- Focal adhesion (hsa04510)
- ECM-receptor interaction (hsa04512)
- PI3K-Akt signaling pathway (hsa04151)

[Networks]
- Cytoskeleton in muscle cells (nt06539)
- Integrin signaling (nt06548)

Name of this disease: Alport syndrome
KEGG disease H00581
Category: Congenital malformation

Alport syndrome (ATS) is a hereditary hematuric nephropathy with frequent hearing loss and ocular anomalies. Defects of basement membranes arise from mutations in alpha 3, alpha 4, and alpha 5 type IV collagen chains. The mode of inheritance is either X-linked or autosomal recessive, although autosomal dominant form has been observed in a few families. Male patients with X-linked Alport syndrome suffer from severe renal symptoms that progress to end-stage renal disease associated with deafness which starts during the first decade of life, and ocular lesions including anterior lenticonus. Autosomal recessive Alport syndrome is usually severe, showing progressive nephritis and hearing impairment.

[Classification]
- Human diseases in ICD-11 classification > 20 Developmental anomalies > Multiple developmental anomalies or syndromes > LD2H  Syndromic genetic deafness
- Pathway-based classification of diseases > Cellular processes > nt06548  Integrin signaling
- Pathway-based classification of diseases > Cellular processes > nt06539  Cytoskeleton in muscle cells

[Cross-references]
- ICD-11: LD2H.Y
- MeSH: D009394
- OMIM: 301050 203780 104200 620536

[References]
- Kashtan CE and Segal Y. Genetic disorders of glomerular basement membranes. Nephron Clin Pract 118:c9-c18 (2011) doi:10.1159/000320876
- Heidet L and Gubler MC. The renal lesions of Alport syndrome. J Am Soc Nephrol 20:1210-5 (2009) doi:10.1681/ASN.2008090984
- Barker DF et al. Identification of mutations in the COL4A5 collagen gene in Alport syndrome. Science 248:1224-7 (1990) PMID:2349482 [ATS1]
- Mochizuki T et al. Identification of mutations in the alpha 3(IV) and alpha 4(IV) collagen genes in autosomal recessive Alport syndrome. Nat Genet 8:77-81 (1994) PMID:7987396 [ATS2 ATS3B]
- van der Loop FT et al. Autosomal dominant Alport syndrome caused by a COL4A3 splice site mutation. Kidney Int 58:1870-5 (2000) PMID:11044206 [ATS3A]
